4557 W
organism not stated, Comparative Toxicogenomics Database, MeSH C433938

4557 W results in decreased activity of protein:
- EGFR, ERBB2 (PMID 17093206)
